Pathway: glyoxylate cycle
Organism: Mycobacterium tuberculosis (strain ATCC 25618 / H37Rv)

Class: Carbohydrate metabolism

Sub-pathway: (S)-malate from isocitrate
Step 1 of 2: Isocitrate lyase, gene icl (Rv0467), UniProt P9WKK7, EC 4.1.3.1
  D-threo-isocitrate = glyoxylate + succinate [RHEA:13245] PMID:24354272
  Cofactors: Mg(2+)
  Regulation: Inhibited by 3-nitropropionate (3-NP) and 3-bromopyruvate when M.tuberculosis grows on acetate, but not on glucose. Inhibition of ICL by 3-bromopyruvate is accomplished via dehalogenation of the inhibitor to form a covalent adduct with the active site Cys-191. Also inhibited by zinc and calcium ions.
  Function: Involved in the persistence and virulence of M.tuberculosis. Catalyzes the reversible formation of succinate and glyoxylate from isocitrate, a key step of the glyoxylate cycle, which operates as an anaplerotic route for replenishing the tricarboxylic acid cycle during growth on fatty acid substrates (PubMed:10932251, PubMed:10963599, PubMed:18275086, PubMed:24354272). It could also catalyze the formation of pyruvate and succinate from 2-methylisocitrate, a key step in the methylcitrate cycle (propionate degradation route) (By similarity).
  Evidence for the pathway: curator inference (PMID:10963599)
Step 2 of 2: Malate synthase G, gene glcB (Rv1837c), UniProt P9WK17, EC 2.3.3.9
  glyoxylate + acetyl-CoA + H2O = (S)-malate + CoA + H(+) [RHEA:18181]
  Cofactors: Mg(2+), Mn(2+)
  Regulation: By bromopyruvate, oxalate, and phosphoenolpyruvate. Malate inhibits the activity to 50% at 1 mM concentration. Glycolate inhibits only at fairly high concentrations.
  Location: Cytoplasm
  Function: Involved in the glycolate utilization. Catalyzes the condensation and subsequent hydrolysis of acetyl-coenzyme A (acetyl-CoA) and glyoxylate to form malate and CoA.
  Evidence for the pathway: by sequence model
